Coenzyme A biosynthesis in Corynebacterium ammoniagenes (Brevibacterium ammoniagenes)

Class: Cofactor biosynthesis

Sub-pathway: CoA from (R)-pantothenate
Step 5 of 5: Dephospho-CoA kinase, gene coaE, UniProt P58101, EC 2.7.1.24
  3'-dephospho-CoA + ATP = ADP + CoA + H(+) [RHEA:18245]
  Location: Cytoplasm
  Function: Catalyzes the phosphorylation of the 3'-hydroxyl group of dephosphocoenzyme A to form coenzyme A.
  Evidence for the pathway: by sequence model
